EC 2.4.1.148: acetylgalactosaminyl-O-glycosyl-glycoprotein beta-1,6-N-acetylglucosaminyltransferase (BRENDA) (part 2 of 2)
Reaction: UDP-N-acetyl-D-glucosamine + N-acetyl-beta-D-glucosaminyl-(1->3)-N-acetyl-D-galactosaminyl-R = UDP + N-acetyl-beta-D-glucosaminyl-(1->6)-[N-acetyl-beta-D-glucosaminyl-(1->3)]-N-acetyl-D-galactosaminyl-R

Protein in Canis lupus familiaris: studied in [Schachter 1989, Brockhausen 1985]
Natural substrates and products in Canis lupus familiaris: UDP-N-acetyl-D-glucosamine + N-acetyl-beta-D-glucosaminyl-1,3-N-acetyl-alpha-D-galactosaminyl-R -> UDP + N-acetyl-beta-D-glucosaminyl-1,6-(N-acetyl-beta-D-glucosaminyl-1,3)-N-acetyl-alpha-D-galactosaminyl-R (involved in mucin oligosaccharide biosynthesis) [Schachter 1989, Brockhausen 1985]
Substrates and products in Canis lupus familiaris: UDP-N-acetyl-D-glucosamine + N-acetyl-beta-D-glucosaminyl-1,3-N-acetyl-alpha-D-galactosaminyl-benzyl -> UDP + N-acetyl-beta-D-glucosaminyl-1,6-(N-acetyl-beta-D-glucosaminyl-1,3)-N-acetyl-alpha-D-galactosaminyl-benzyl [Schachter 1989, Brockhausen 1985]; UDP-N-acetyl-D-glucosamine + N-acetyl-beta-D-glucosaminyl-1,3-N-acetyl-alpha-D-galactosaminyl-phenyl -> UDP + N-acetyl-beta-D-glucosaminyl-1,6-(N-acetyl-beta-D-glucosaminyl-1,3)-N-acetyl-alpha-D-galactosaminyl-phenyl [Schachter 1989, Brockhausen 1985]; UDP-N-acetyl-D-glucosamine + N-acetyl-beta-D-glucosaminyl-1,3-N-acetyl-alpha-D-galactosaminyl-R -> UDP + N-acetyl-beta-D-glucosaminyl-1,6-(N-acetyl-beta-D-glucosaminyl-1,3)-N-acetyl-D-alpha-galactosaminyl-R (R: polypeptide derived from mucin; product: i.e. core 4) [Schachter 1989]; UDP-N-acetyl-D-glucosamine + N-acetyl-beta-D-glucosaminyl-1,3-N-acetyl-alpha-D-galactosaminyl-R -> UDP + N-acetyl-beta-D-glucosaminyl-1,6-(N-acetyl-beta-D-glucosaminyl-1,3)-N-acetyl-D-alpha-galactosaminyl-R (i.e. core 3; product: i.e. core 4) [Schachter 1989]; UDP-N-acetyl-D-glucosamine + N-acetyl-beta-D-glucosaminyl-1,3-N-acetyl-alpha-D-galactosaminyl-R -> UDP + N-acetyl-beta-D-glucosaminyl-1,6-(N-acetyl-beta-D-glucosaminyl-1,3)-N-acetyl-D-alpha-galactosaminyl-R (R is not H; product: i.e. core 4) [Schachter 1989]; UDP-N-acetyl-D-glucosamine + N-acetyl-beta-D-glucosaminyl-1,3-N-acetyl-alpha-D-galactosaminyl-R -> UDP + N-acetyl-beta-D-glucosaminyl-1,6-(N-acetyl-beta-D-glucosaminyl-1,3)-N-acetyl-D-alpha-galactosaminyl-R [Brockhausen 1985]
Specific activity in Canis lupus familiaris: 0.0003 µmol/min/mg (submaxillary gland) [Brockhausen 1985]
Source tissue in Canis lupus familiaris: submaxillary gland [Schachter 1989, Brockhausen 1985]

References:
[Schachter 1989] Schachter, H.; Brockhausen, I.; Hull, E. High-performance liquid chromatography assays for N-acetylglucosaminyltransferases involved in N- and O-glycan synthesis (1989), Methods Enzymol., 179, 351-397.
[Brockhausen 1985] Brockhausen, I.; Matta, K.L.; Orr, J.; Schachter, H. Mucin synthesis. UDP-GlcNAc:GalNAc-R beta 3-N-acetylglucosaminyltransferase and UDP-GlcNAc:GlcNAc beta 1-3GalNAc-R (GlcNAc to GalNAc) beta 6-N-acetylglucosaminyltransferase from pig and rat colon mucosa (1985), Biochemistry, 24, 1866-1874.